Drug: Dayflower
KEGG drug D09160

Properties
Source: Commelina communis

Efficacy
Antipyretic, Diuretic

Classification
Risk category of Japanese OTC drugs > Third-class OTC drugs > Crude drugs > Dayflower
Crude drugs > Monocot plants > Commelinaceae (spiderwort family)

Comment
Commelinaceae (spiderwort family) Commelina communis whole herb

Cross-references
PubChem: 96025840
